Relations of Homo sapiens 1-phosphatidyl-1D-myo-inositol 3-phosphate(3-) in Recon X, through Pathway Commons
The pairs below are inferred automatically from reactions and complexes. Any citations are for those, not for the pair itself.

1-phosphatidyl-1D-myo-inositol 3-phosphate(3-) is produced from 1-phosphatidyl-1D-myo-inositol 3,4-bisphosphate(5-) [PMID 12728269]; 1-phosphatidyl-1D-myo-inositol 3,5-bisphosphate(5-) [PMID 9211928, 10224048, 10231032, 10358929, 11084340, 11493657 and 3 more]; 1-phosphatidyl-1D-myo-inositol(1-) [PMID 7556092, 7624799, 7628435, 7713498, 8246984, 8999962 and 12 more].
1-phosphatidyl-1D-myo-inositol 3-phosphate(3-) is used to produce 1-phosphatidyl-1D-myo-inositol 3,4-bisphosphate(5-) [PMID 9211928, 9367159, 10358929, 12728269]; 1-phosphatidyl-1D-myo-inositol 3,5-bisphosphate(5-) [PMID 9211928, 9660759, 10231032, 10358929, 10419465, 10567352 and 5 more]; 1-phosphatidyl-1D-myo-inositol(1-) [PMID 1655747, 7556092, 10224048, 11302699, 11676921, 11733541 and 17 more].